N-octadecanoyl-4-hydroxysphinganine (cpd25281) in ModelSEED biochemistry

formula C36H73NO4, charge 0, mass 583.0; SMILES CCCCCCCCCCCCCCCCCC(=O)N[C@@H](CO)[C@H](O)[C@H](O)CCCCCCCCCCCCCC; InChIKey IEZRNEGTKRQRFV-LFBNJJMOSA-N

Synonyms: N-(octadecanoyl)-hydroxysphinganine; N-(octadecanoyl)-phytosphingosine; Cer(t18:0/18:0); N-(octadecanoyl)-4R-hydroxysphinganine; N-(octadecanoyl)-phytoceramide; N-(stearoyl)-phytoceramide; N-[(2S,3S,4R)-1,3,4-trihydroxyoctadecan-2-yl]octadecanamide; N-octadecanoyl-(4R)-hydroxysphinganine

MetaCyc CPD-8446; ChEBI 67035

Formed in:
- strcoa + Phytosphingosine <=> CoA + H+ + N-octadecanoyl-4-hydroxysphinganine (rxn55581)
Consumed in:
- H2O + N-octadecanoyl-4-hydroxysphinganine <=> ocdca + Phytosphingosine (rxn52004)